Organism: Bacillales
Source: RegPrecise 3
Regulator type: Transcription factor
Regulation mode: repressor
Genomes: Bacillus clausii KSM-K16 (7 genes); Oceanobacillus iheyensis HTE831 (7 genes); Bacillus subtilis subsp. subtilis str. 168 (6 genes); Bacillus licheniformis DSM 13 (6 genes)
Most common sites: TTTATTTGTCTTACAATTAAA, TTAATTTGTCTTACAATAAAA, CCTATTTGTATTACAATTAAA, TCTATTTGTCTTACAATTAAT, TTTATTTGTCGGACAAATAAA, CTATTTTGTCTTACAATTGAA

Regulated gene orthologs, most conserved first:
- kdgD (5-dehydro-4-deoxyglucarate dehydratase (EC 4.2.1.41)): 4 of 4 genomes (ABC0471, OB2841, BSU02460, BLi00284)
- kgsD (Ketoglutarate semialdehyde dehydrogenase (EC 1.2.1.26)): 4 of 4 genomes (ABC0470, OB2840, BSU02470, BLi00285)
- gudR (Transcriptional regulator for glucarate/galactarate utilization, GntR family): 4 of 4 genomes (ABC0472, OB2842, BSU02500, BLi00288)
- gudD (Glucarate dehydratase (EC 4.2.1.40)): 3 of 4 genomes (OB2836, BSU02490, BLi00287)
- tctB_Gud (Tripartite tricarboxylate transporter family small permease component, putative transporter for glucarate): 2 of 4 genomes (ABC0469, OB2839)
- tctA_Gud (Tripartite tricarboxylate transporter family large permease component, putative transporter for glucarate): 2 of 4 genomes (ABC0468, OB2838)
- tctC_Gud (Tripartite tricarboxylate transporter family receptor, putative transporter for glucarate): 2 of 4 genomes (ABC0467, OB2837)
- garD (D-galactarate dehydratase (EC 4.2.1.42)): 2 of 4 genomes (BSU02510, BLi00289)
- gudP (Glucarate/galactarate transporter): 2 of 4 genomes (BSU02480, BLi00286)
- ABC0466 (Putative mannonate dehydratase (EC 4.2.1.8)): 1 of 4 genomes (ABC0466)

Regulog: GudR - Bacillales
Biological process: Glucarate utilization; Galactarate utilization
Regulator family: GntR/Others
